Bromodiphenhydramine H1 Antihistamine Smooth Muscle Relaxation Action Pathway (SMP0174923, PW176609)

Organism: Homo sapiens
Category: Metabolite Pathway / Drug Action

Summary:
Bromodiphenhydramine is an ethanolamine H1-antihistamine. H1-antihistamines interfere with the agonist action of histamine at the H1 receptor and are administered to attenuate inflammatory process in order to treat conditions such as allergic rhinitis, allergic conjunctivitis, and urticaria. H1-antihistamines act on H1 receptors in T-cells to inhibit the immune response, in blood vessels to constrict dilated blood vessels, and in smooth muscles of lungs and intestines to relax those muscles. H1-antihistamines interfere with the agonist action of histamine at the H1 receptor and are administered to attenuate inflammatory process in order to treat conditions such as allergic rhinitis, allergic conjunctivitis, and urticaria. H1-antihistamines act on H1 receptors in T-cells to inhibit the immune response, in blood vessels to constrict dilated blood vessels, and in smooth muscles of lungs and intestines to relax those muscles. Allergies causes blood vessel dilation which causes swelling (edema) and fluid leakage. Bromodiphenhydramine also inhibits the H1 histamine receptor on bronchiole smooth muscle myocytes. This normally activates the Gq signalling cascade which activates phospholipase C which catalyzes the production of Inositol 1,4,5-trisphosphate (IP3) and Diacylglycerol (DAG). Because of the inhibition, IP3 doesn't activate the release of calcium from the sarcoplasmic reticulum, and DAG doesn't activate the release of calcium into the cytosol of the endothelial cell. This causes a low concentration of calcium in the cytosol, and it, therefore, cannot bind to calmodulin.Calcium bound calmodulin is required for the activation of myosin light chain kinase. This prevents the phosphorylation of myosin light chain 3, causing an accumulation of myosin light chain 3. This causes muscle relaxation, opening up the bronchioles in the lungs, making breathing easier.

Proteins:
Protein kinase C alpha type (PRKCA, P17252); Myosin light chain kinase, smooth muscle (MYLK, Q15746); Histamine H1 receptor (HRH1, P35367); Voltage-dependent P/Q-type calcium channel subunit alpha-1A (CACNA1A, O00555); Voltage-dependent L-type calcium channel subunit beta-1 (CACNB1, Q02641); Voltage-dependent calcium channel subunit alpha-2/delta-2 (CACNA2D2, Q9NY47); Inositol 1,4,5-trisphosphate receptor type 1 (ITPR1, Q14643); Myosin light chain 3 (MYL3, P08590); Calmodulin-1 (CALM1, P0DP23); Phospholipase; Calmodulin; Kinase

Genes in the diagram:
GNAQ, PLCB1, PPP1CB

Compounds and other labels in the diagram:
Bromodiphenhydramine; Calcium; diacylglycerol; Histamine; Inhibition; Inositol 1,4,5-trisphosphate; Magnesium; Manganese; Phosphatidylinositol 4,5-bisphosphate; Protein

References:
PMID 29126136, PMID 17139284, PMID 17016423, PMID 6387510, PMID 6385987, PMID 7925473, PMID 12508121, PMID 3417683, PMID 3357795, PMID 2789520, PMID 11118617, PMID 10760467, PMID 9628581, PMID 10198165